Organism: Homo sapiens
Source: HGNC, mainclass

Members (4):
1. GEM, REM1, REM2, RRAD

Category: RGK type GTPase family